Drug: Magnesium hydroxide (JAN/USP)
KEGG drug D00731
Also called: Magnesia, (Milk of) (USP); Milmag (TN); Mint-o-mag (TN)

Properties:
- Formula: MgH2O2
- Exact mass: 57.9905
- Mol weight: 58.32

Efficacy:
- Antacid, Laxative

Class:
- Gastrointestinal agent
- DG01975  Agents for peptic ulcer
- DG01954  Antacid
- DG01979  Magnesium containing preparation

Classification:
- Anatomical Therapeutic Chemical (ATC) classification > A ALIMENTARY TRACT AND METABOLISM > A02 DRUGS FOR ACID RELATED DISORDERS > A02A ANTACIDS > A02AA Magnesium compounds > A02AA04 Magnesium hydroxide
- Anatomical Therapeutic Chemical (ATC) classification > G GENITO URINARY SYSTEM AND SEX HORMONES > G04 UROLOGICALS > G04B UROLOGICALS > G04BX Other urologicals > G04BX01 Magnesium hydroxide
- Therapeutic category of drugs in Japan > 2  Agents affecting individual organs > 23  Digestive organ agents > 234  Antacids > 2344  Inorganic salts
- Therapeutic category of drugs in Japan > 2  Agents affecting individual organs > 23  Digestive organ agents > 235  Purgatives, clysters > 2355  Inorganic salts
- Classification of Japanese OTC drugs > Agents for digestive organs > 10 Antacids
- Classification of Japanese OTC drugs > Agents for digestive organs > 17 Cathartics
- Risk category of Japanese OTC drugs > Third-class OTC drugs > Inorganic and organic chemicals > Magnesium hydroxide
- Drug groups > Gastrointestinal agent > DG01975  Agents for peptic ulcer > DG01954  Antacid
- Drug groups > Gastrointestinal agent > DG01979  Magnesium containing preparation
- Rx-to-OTC switch list in the USA [br08315.html]

Comment:
- Same as: C07876
- Therapeutic category: 2344 2355
- ATC code: A02AA04 G04BX01
- Product: D00731<JP>
- Product (mixture): D04393<JP>

Cross-references:
- CAS: 1309-42-8
- PubChem: 7847796
- J-GLOBAL: J43.883I
